Relations of Homo sapiens ZNF79 in Comparative Toxicogenomics Database, through Pathway Commons
Gene-to-gene relations here were derived automatically, often by joining two papers through a shared chemical. They need not mean that one gene acts on the other.

ZNF79 is affected by 17beta-estradiol [PMID 14699072]; CGP 52608 [PMID 28238834]; N(alpha)-methyl-L-tryptophan [PMID 31054353]; Resveratrol [PMID 23557933]; acrylamide [PMID 32763439]; aflatoxin B1 [PMID 20106945, 21641981, 27153756]; benzo[a]pyrene [PMID 20064835, 20106945, 21632981, 26238291, 27901495, 32234424]; bisphenol A [PMID 31715268]; cisplatin [PMID 19561079]; copper(II) oxide [PMID 22077320]; crocidolite asbestos [PMID 18687144]; cyclosporin A [PMID 20106945]; doxorubicin [PMID 29803840]; ethyl methanesulfonate [PMID 23649840]; folic acid [PMID 24657277]; formaldehyde [PMID 20655997, 23649840]; iron dichloride [PMID 35984750]; leflunomide [PMID 28988120]; methotrexate [PMID 24657277]; methyl methanesulfonate [PMID 23649840]; paracetamol [PMID 22230336]; quercetin [PMID 21632981]; resorcinol [PMID 22623647]; sunitinib [PMID 31533062]; testosterone [PMID 33359661].
ZNF79 is in a complex with RORA.